# Probable Xaa-Pro aminopeptidase BDBG_08406 (gene (REFSEQ) XAA-PRO DIPEPTIDASE, UniProt C5K0R2, HMDBP14081); also called Aminoacylproline aminopeptidase, Prolidase

Organism: Blastomyces gilchristii SLH14081
EC: 3.4.11.9
Specific function: Catalyzes the removal of a penultimate prolyl residue from the N-termini of peptides.
Domains: AMP_N (PF05195), Peptidase_M24 (PF00557)

## Associated metabolites
Prolyl; Tripeptide

## Gene Ontology
Molecular function: manganese ion binding; metalloaminopeptidase activity

## References
PMID 26439490